Intervention in pathophysiological conditions by modulating the adenosine-A2AR pathway
Extracellular Adenosine-Mediated Modulation of Regulatory T Cells. Akio Ohta, et al. Front Immunol. 2014;5:304. PMC4091046, F4

Intervention in pathophysiological conditions by modulating the adenosine-A2AR pathway. Enhancement of the adenosine-mediated immunosuppression can be done by directly stimulating A2AR using agonists or by increasing adenosine levels using CD39/73 inducer or inhibitors of nucleoside transporter, adenosine deaminase, and adenosine kinase. This treatment should alleviate various inflammatory disorders. Conversely, weakened adenosine-dependent immunosuppression is expected to enhance anti-pathogen immune response. This modulation will be possible by inhibiting extracellular adenosine production (CD39/73 inhibitor), by enhancing adenosine degradation (adenosine deaminase), or by blocking adenosine binding to A2AR (antagonists).

Automatic matches of the figure's words to Homo sapiens gene names (unchecked): ENTPD1, NT5E
